A KEGG ortholog group

Reactions catalysed:
ATP + 2 N1-Hydroxy-N1-succinylcadaverine <=> AMP + Diphosphate + Bisucaberin B (R13318)
ATP + Bisucaberin B <=> AMP + Diphosphate + Bisucaberin (R13319)
2 ATP + 2 N1-Hydroxy-N1-succinylcadaverine <=> 2 AMP + 2 Diphosphate + Bisucaberin (R13320)

Pathways:
Biosynthesis of various siderophores (map00975)

This ortholog is bisucaberin synthase / N-hydroxy-cadaverine acylase.
KEGG ortholog K28685
Symbol: bibC
EC: 6.3.2.64, 2.3.1.-
